MNXR201199: L-aspartate N-monooxygenase (nitrosuccinate-forming)

Reaction: L-aspartate (MNXM1364497) + O2 (MNXM735438) + NADPH (MNXM738702) = NADP(+) (MNXM5) + N-hydroxy-L-aspartate (MNXM63809) + H2O (WATER)
Mass and charge balanced.
EC numbers: 1.14.13.248 (L-aspartate N-monooxygenase (nitrosuccinate-forming))

The same reaction in each source database:
- KEGG R12908: L-Aspartate + NADPH + H+ + Oxygen <=> N-Hydroxy-L-aspartate + NADP+ + H2O
- MetaCyc RXN-22529: L-aspartate + dioxygen + NADPH => N-hydroxy-L-aspartate + NADP+ + H2O
- Rhea 69020: L-aspartate + NADPH + O2 = N-hydroxy-L-aspartate + NADP(+) + H2O
